Organism: Erythrobacter litoralis (strain HTCC2594)

Member: Phosphate acyltransferase, gene plsX (ELI_08625), UniProt Q2N924, EC 2.3.1.274
  a fatty acyl-[ACP] + phosphate = an acyl phosphate + holo-[ACP] [RHEA:42292]
  Location: Cytoplasm
  Evidence for the pathway: by sequence model
Member: Glycerol-3-phosphate acyltransferase, gene plsY (ELI_04795), UniProt Q2NB90, EC 2.3.1.275
  an acyl phosphate + sn-glycerol 3-phosphate = a 1-acyl-sn-glycero-3-phosphate + phosphate [RHEA:34075]
  Location: Cell inner membrane; Multi-pass membrane protein
  Evidence for the pathway: by sequence model

Pathway: phospholipid metabolism (lipid metabolism) in Erythrobacter litoralis (strain HTCC2594).
